PD-1 and its downstream effect
Targeting the Programmed Death-1 Pathway in Lymphoid Neoplasms. Chi Young Ok, et al. Cancer Treat Rev. ;54:99-109. PMC5815314, F2

PD-1 and its downstream effect. Upon binding to ligands, PD-1’s ITIMs and ITSMs are phosphorylated by Src-family tyrosine kinases. The phosphorylated tyrosine residue subsequently recruits SHP-2 and SHP-1/SHP-2 in ITIM and ITSM, respectively. Activated PD-1 eventually hinders PI3K/Akt and RAS/MEK/ERK pathways, thwarts the function of PKC-θ and ZAP70 phosphorylation and inhibits glycolysis. The net effect is decreased cell cycle progression, IL-2 production, T-cell activation and effector T-cell development and increased apoptosis.Src, Src-family tyrosine kinases; ITIM, immunoreceptor tyrosine-based inhibitory motif; ITSM, immunoreceptor tyrosine-based switch motif; P in red circle, phosphorylated tyrosine residues; SHP1 and SHP2, Src homology 2 domain-containing phosphatases, PI3K/Akt, Phosphatidylinositol-4,5-bisphosphate 3-kinase; Akt, Protein kinase B; PKC-θ, protein kinase C-theta; RAS/MEK/ERK, RAS/MEK/ERK pathway.

Possible Mus musculus genes, matched automatically to the figure's text: Src, ras, Zap70
